RETNLB (resistin like beta)
Signalling relations curated in SPIKE. Organism: Homo sapiens.

- Upstream: STAT6 activates (+) RETNLB by transcription regulation [Murray 2007, PMID 17312100]